Map6 (MGI:MGI:1201690)
Organism: Mus musculus
Type: Gene Ontology causal activity model

Annotated activities:
- Map6 has microtubule binding [direct assay: PMID 16837464]